MNXR157030: Exchange of PheSerTrp

Reaction: Phenylalanyl-Seryl-Tryptophan [side 1] = Phenylalanyl-Seryl-Tryptophan [side 2]
Mass and charge balanced. Transport between compartments.

The same reaction in each source database:
- BiGG EX_phesertrp_e (Exchange of PheSerTrp): Phenylalanyl-Seryl-Tryptophan [model boundary] = Phenylalanyl-Seryl-Tryptophan [extracellular]
